iCN900: Riboflavin metabolism
Organism: Clostridioides difficile 630
11 reactions and 9 genes.

1. 3,4-Dihydroxy-2-butanone-4-phosphate synthase (DB4PS), EC 4.1.99.12
   D-Ribulose 5-phosphate -> 3,4-dihydroxy-2-butanone 4-phosphate + Formate + H+  (cytosol)
   Genes: ribBA [CD630_16980]

2. Riboflavin synthase (RBFSa), EC 2.5.1.9, 2.5.1.78
   4-(1-D-Ribitylamino)-5-aminouracil + 3,4-dihydroxy-2-butanone 4-phosphate -> 6,7-Dimethyl-8-(1-D-ribityl)lumazine + 2 H2O + Phosphate  (cytosol)
   Genes: ribH [CD630_16970]

3. Riboflavin synthase (RBFSb), EC 2.5.1.9
   2 6,7-Dimethyl-8-(1-D-ribityl)lumazine -> 4-(1-D-Ribitylamino)-5-aminouracil + Riboflavin  (cytosol)
   Genes: ribH [CD630_16970] and ribE [CD630_16990]

4. Riboflavin kinase (RBFK), EC 2.7.1.26
   ATP + Riboflavin -> ADP + FMN + H+  (cytosol)
   Genes: ribC [CD630_13150]

5. FMN adenylyltransferase (FMNAT), EC 2.7.7.2
   ATP + FMN + H+ -> Flavin adenine dinucleotide oxidized + Diphosphate  (cytosol)

6. FMN reductase (FMNRx), EC 1.5.1.41, 1.5.1.42, 1.5.1.36, 1.5.1.39, 1.5.1.-
   FMN + H+ + Nicotinamide adenine dinucleotide - reduced -> Reduced FMN + Nicotinamide adenine dinucleotide  (cytosol)
   Genes: CD630_20860

7. FMN reductase (FMNRx2), EC 1.5.1.38, 1.5.1.39, 1.5.1.-
   FMN + H+ + Nicotinamide adenine dinucleotide phosphate - reduced -> Reduced FMN + Nicotinamide adenine dinucleotide phosphate  (cytosol)
   Genes: CD630_16740 or CD630_18070 or CD630_31890 or CD630_20860

8. GTP cyclohydrolase II (25drapp) (GTPCII2), EC 3.5.4.25
   GTP + 3 H2O -> 2,5-Diamino-6-(ribosylamino)-4-(3H)-pyrimidinone 5'-phosphate + Formate + 2 H+ + Diphosphate  (cytosol)
   Genes: ribBA [CD630_16980]

9. Diaminohydroxyphosphoribosylaminopryrimidine deaminase (25drapp) (DHPPDA2), EC 3.5.4.26
   2,5-Diamino-6-(ribosylamino)-4-(3H)-pyrimidinone 5'-phosphate + H2O + H+ -> 5-Amino-6-(5'-phosphoribosylamino)uracil + Ammonium  (cytosol)
   Genes: ribD [CD630_17000]

10. 5-amino-6-(5-phosphoribosylamino)uracil reductase (APRAUR), EC 1.1.1.193
   5-Amino-6-(5'-phosphoribosylamino)uracil + H+ + Nicotinamide adenine dinucleotide phosphate - reduced -> 5-Amino-6-(5'-phosphoribitylamino)uracil + Nicotinamide adenine dinucleotide phosphate  (cytosol)
   Genes: ribD [CD630_17000]

11. Pyrimidine phosphatase (PMDPHT), EC 3.1.3.104, 3.1.3.-
   5-Amino-6-(5'-phosphoribitylamino)uracil + H2O -> 4-(1-D-Ribitylamino)-5-aminouracil + Phosphate  (cytosol)

Genes: ribC, ribBA, ribH, ribD, ribE, CD630_20860, CD630_16740, CD630_18070, CD630_31890